Bamb_5788 regulon
Burkholderia glumae BGR1, RegPrecise 3

Regulator family: GntR/MocR
Regulator locus tag: bglu_2g11570, bglu_2g19100
Regulog: Bamb_5788 - Burkholderia
Regulator type: Transcription factor
Size: 3 genes in 2 operons
Method: comparative genomics reconstruction; positions are relative to the first gene's start codon

Regulated operons:
- PF01370. Site: CCATGTCCTGGT-(12)-ATTTGGACCTTA-(1)-GGCGGGCCATCG at -156 (score 11.9). Genes: PF01370 (bglu_1g30110): NAD-dependent epimerase/dehydratase.
- PF00583-PF02525. Site: CGATGTCCTAGC-(12)-TTCTGGCTCTGT-(2)-GCCGTGACGTGG at -92 (score 10.4). Genes: PF00583 (bglu_2g19120): GCN5-related N-acetyltransferase; PF02525 (bglu_2g19110): FMN-dependent NADH-azoreductase.
